# (GlcNAc)2 (LFuc)1 (Man)3 (Xyl)1 (Asn)1
KEGG glycan G10664

Properties:
- Mass: 1171.1 (Asn)
- Composition: (GlcNAc)2 (LFuc)1 (Man)3 (Xyl)1 (Asn)1

Cross-references:
- CCSD
- GlyTouCan: G13181ZZ
- JCGGDB: JCGG-STR026817
